alvocidib hydrochloride
Type: chemical
Organism: Homo sapiens
Identifier: CHEBI:90998

Targets:
1. alvocidib hydrochloride (chemical) down-regulates CDK1 by chemical inhibition. Other
2. alvocidib hydrochloride (chemical) down-regulates CDK2 by chemical inhibition. Other
3. alvocidib hydrochloride (chemical) down-regulates CDK4 by chemical inhibition. Other
4. alvocidib hydrochloride (chemical) down-regulates CDK5 by chemical inhibition. Other
5. alvocidib hydrochloride (chemical) down-regulates CDK6 by chemical inhibition. Other
6. alvocidib hydrochloride (chemical) down-regulates CDK9 by chemical inhibition. Other